Caption: The genes, enzymes, and reactions of the tryptophan biosynthetic pathway. The seven genes, or genetic segments, seven enzymes, or enzyme domains, and seven reactions, involved in tryptophan formation are shown (). Only one of the reactions is reversible. The products of four other pathways contribute carbon and/or nitrogen during tryptophan formation. Two of the tryptophan pathway enzymes often function as polypeptide complexes: anthranilate synthase, consisting of the TrpG and TrpE polypeptides, and tryptophan synthase, consisting of the TrpB and TrpA polypeptides.
Paper: RNA-based regulation of genes of tryptophan synthesis and degradation, in bacteria. Charles Yanofsky. RNA. 2007 Aug;13(8):1141-1154. PMC1924887, F1
Pathway figure: The genes, enzymes, and reactions of the tryptophan biosynthetic pathway
